Lipoprotein biosynthesis (diacylglyceryl transfer) in Methylobacillus flagellatus (strain ATCC 51484 / DSM 6875 / VKM B-1610 / KT)

Class: Protein modification

Member: Phosphatidylglycerol--prolipoprotein diacylglyceryl transferase, gene lgt (Mfla_0339), UniProt Q1H4H7, EC 2.5.1.145
  L-cysteinyl-[prolipoprotein] + a 1,2-diacyl-sn-glycero-3-phospho-(1'-sn-glycerol) = an S-1,2-diacyl-sn-glyceryl-L-cysteinyl-[prolipoprotein] + sn-glycerol 1-phosphate + H(+) [RHEA:56712]
  Location: Cell inner membrane; Multi-pass membrane protein
  Function: Catalyzes the transfer of the diacylglyceryl group from phosphatidylglycerol to the sulfhydryl group of the N-terminal cysteine of a prolipoprotein, the first step in the formation of mature lipoproteins.
  Evidence for the pathway: by sequence model
